Retinol metabolism in Arabidopsis thaliana
Subsystem of OptFlux repository model AraGEM, a genome-scale metabolic model of Arabidopsis thaliana. It holds 3 reactions and 8 genes.

reaction | equation | compartment | EC | gene rule | PMID
R02124_c: alcohol dehydrogenase, putative | Retinol + NAD+ ⇌ Retinal + NADH + H+_c | cytosol | 1.1.-.-, 1.1.1.1, 1.1.1.1, 1.1.1.284 | AT1G22430 or AT1G22440 or AT1G32780 or AT1G64710 or ADH1 [AT1G77120] or IBR1 [AT4G05530] or AT5G42250 or HOT5 [AT5G43940] | -
R08379_c: short-chain dehydrogenase/reductase (SDR) family protein | Retinol + NADP+ ⇌ Retinal + NADPH + H+_c | cytosol | 1.1.-.- | IBR1 [AT4G05530] | -
R08383_c: short-chain dehydrogenase/reductase (SDR) family protein | 9-cis-Retinol + NADP+ ⇌ 9-cis-Retinal + NADPH + H+_c | cytosol | 1.1.-.- | IBR1 [AT4G05530] | -